1-deoxy-D-xylulose 5-phosphate biosynthesis in Sodalis glossinidius (strain morsitans)

Class: Metabolic intermediate biosynthesis

Sub-pathway: 1-deoxy-D-xylulose 5-phosphate from D-glyceraldehyde 3-phosphate and pyruvate
Step 1 of 1: 1-deoxy-D-xylulose-5-phosphate synthase, gene dxs (SG0656), UniProt Q2NV94, EC 2.2.1.7
  D-glyceraldehyde 3-phosphate + pyruvate + H(+) = 1-deoxy-D-xylulose 5-phosphate + CO2 [RHEA:12605]
  Cofactors: Mg(2+), thiamine diphosphate
  Evidence for the pathway: by sequence model
